Left side:
- (R)-adrenaline [(R)-adrenaline(1+)]: CHEBI:71406; formula C9H14NO3, charge 1; SMILES C[NH2+]C[C@H](O)c1ccc(O)c(O)c1
- S-adenosyl-L-methionine [S-adenosyl-L-methionine zwitterion]: CHEBI:59789; formula C15H23N6O5S, charge 1; SMILES C[S+](CC[C@H]([NH3+])C(=O)[O-])C[C@H]1O[C@@H](n2cnc3c(N)ncnc32)[C@H](O)[C@@H]1O
Right side:
- (R)-metanephrine [L-metanephrinium]: CHEBI:189646; formula C10H16NO3, charge 1; SMILES C[NH2+]C[C@H](O)c1ccc(O)c(OC)c1
- S-adenosyl-L-homocysteine [S-adenosyl-L-homocysteine zwitterion]: CHEBI:57856; formula C14H20N6O5S, charge 0; SMILES Nc1ncnc2c1ncn2[C@@H]1O[C@H](CSCC[C@H]([NH3+])C(=O)[O-])[C@@H](O)[C@H]1O
- H(+) [hydron]: CHEBI:15378; formula H, charge 1; SMILES [H+]
Reaction SMILES (left to right): C[NH2+]C[C@H](O)C1=CC(O)=C(O)C=C1.C[S+](CC[C@H]([NH3+])C(=O)[O-])C[C@H]1O[C@@H](N2C=NC3=C2N=CN=C3N)[C@H](O)[C@@H]1O>>C[NH2+]C[C@H](O)C1=CC(OC)=C(O)C=C1.NC1=NC=NC2=C1N=CN2[C@@H]1O[C@H](CSCC[C@H]([NH3+])C(=O)[O-])[C@@H](O)[C@H]1O.[H+]
Status: approved, chemically balanced.

Literature: PMID:13575440, PMID:413582

These participants make up RHEA:72251: (R)-adrenaline + S-adenosyl-L-methionine = (R)-metanephrine + S-adenosyl-L-homocysteine + H(+)
Gene Ontology function: GO:0016206 catechol O-methyltransferase activity
Cross-references: MetaCyc RXN-10909; KEGG R02920
Specific form of: a catechol + S-adenosyl-L-methionine = a guaiacol + S-adenosyl-L-homocysteine + H(+) (RHEA:17877)
